S-adenosyl-L-methionine biosynthesis in Shewanella sp. (strain ANA-3)

Class: Amino-acid biosynthesis

Sub-pathway: S-adenosyl-L-methionine from L-methionine
Step 1 of 1: S-adenosylmethionine synthase, gene metK (Shewana3_3354), UniProt A0L0K9, EC 2.5.1.6
  L-methionine + ATP + H2O = S-adenosyl-L-methionine + phosphate + diphosphate [RHEA:21080]
  Cofactors: Mg(2+), K(+)
  Location: Cytoplasm
  Function: Catalyzes the formation of S-adenosylmethionine (AdoMet) from methionine and ATP. The overall synthetic reaction is composed of two sequential steps, AdoMet formation and the subsequent tripolyphosphate hydrolysis which occurs prior to release of AdoMet from the enzyme.
  Evidence for the pathway: by sequence model
